Automatic matches of the figure's words to Homo sapiens gene names (unchecked): HGF, STAT3, MTOR

Caption: The schematic diagram of HGF/c-MET signal transduction pathway
Paper: The role of HGF/c-MET signaling pathway in lymphoma. Bao Quoc Lam, et al. J Hematol Oncol. 2016;9:135. PMC5141645, Fig. 1
Pathway figure: Schematic diagram of HGF/c-MET signal transduction pathway
